# glucuronoxylan 4-O-methyltransferase
EC 2.1.1.112
Class: Transferases > Transferring one-carbon groups > Methyltransferases
Systematic name: S-adenosyl-L-methionine:glucuronoxylan-D-glucuronate 4-O-methyltransferase

[Reaction]
* S-adenosyl-L-methionine + glucuronoxylan D-glucuronate = S-adenosyl-L-homocysteine + glucuronoxylan 4-O-methyl-D-glucuronate

[Reactions in KEGG]
* S-Adenosyl-L-methionine + Glucuronoxylan D-glucuronate <=> S-Adenosyl-L-homocysteine + Glucuronoxylan 4-O-methyl-D-glucuronate (R04332)

[Substrates]
* S-adenosyl-L-methionine; glucuronoxylan D-glucuronate

[Products]
* S-adenosyl-L-homocysteine; glucuronoxylan 4-O-methyl-D-glucuronate

[Orthologs]
* glucuronoxylan 4-O-methyltransferase (GXM, K18801): Arabidopsis GXM3, GXMT1, AT1G71690, GXM2

[History]
* EC 2.1.1.112 created 1992

[References]
* Baydoun EA-H et al. A methyltransferase involved in the biosynthesis of 4-O-methylglucuronoxylan in etiolated pea epicotyls. J Plant Physiol 135:81-85 (1989)
